# HPS4
Type: protein
Organism: Homo sapiens
Identifier: Q9NQG7
Protein name: BLOC-3 complex member HPS4

Curated causal relations that act on it:
- TFEB (Transcription factor EB) increases the expression of HPS4 by transcriptional regulation (indirect).
  Evidence (PMID 32978159): Up-regulated proteins belonged to classes related to protein catabolism, including lysosomal and autophagic proteins (ATP6V1H, CAT, CTSB, CTSC, CTSL, CTSZ, LANCL2, GNS, and PLIN2), endosome/multivesicular body proteins (AP1G1, CHMP1B, CHMP2B, EEA1, RAB7A, and VPS35), Golgi proteins (COPB1 and GALNT5), and the proteasome (PSMA1-5, PSMB2-6, PSMC2-5, PSMD2, PMSD11, and PMSD14)